Acupuncture on Oxidative Stress Amelioration via Nrf2/ARE-Related Pathways in Alzheimer and Parkinson Diseases
Effects of Acupuncture on Oxidative Stress Amelioration via Nrf2/ARE-Related Pathways in Alzheimer and Parkinson Diseases. Teng-I Huang, et al. Evid Based Complement Alternat Med. 2021;2021:6624976. PMC8096560, F4

Summary of effect of acupuncture on oxidative stress amelioration via Nrf2/ARE-related pathways. Acupuncture can upregulate the expression of BDNF, PI3K/Akt, and PKC and inhibit GSK-3β pathway, further increasing the nuclear translocation, accumulation, and transactivation of Nrf2. In addition, acupuncture can inhibit NF-κB translocate into the nucleus, hence downregulating the expression of proinflammatory genes. Moreover, acupuncture can promote mitochondria biogenesis. Interestingly, effect of acupuncture on p38 MAPK pathway has a dual characteristic. BDNF: brain-derived neurotrophic factor; TrkB: tropomyosin-related kinase receptor type B; p75 NTR: p75 neurotrophin receptor; PI3K: phosphatidylinositol-3-kinase; Akt: protein kinase B; GSK-3β : glycogen synthase kinase-3 beta; Nrf2: nuclear factor erythroid 2-related factor 2; ARE: antioxidant response element; PKC: protein kinase C; c-Src: cellular src; CK2: casein kinase 2; MAPK: mitogen-activated protein kinase; Keap1: kelch-like ECH-associated protein 1; IκB : NF-κB inhibitor; NF-κB: nuclear factor kappa B.

Text mining of the figure suggests these Mus musculus genes: Bdnf, 106821731, Keap1
